# COG5-COG6-COG7 subcomplex

Organism: Homo sapiens

## Subunits
Conserved oligomeric Golgi complex subunit 5 (COG5, UniProt Q9UP83). Required for normal Golgi function.
Conserved oligomeric Golgi complex subunit 6 (COG6, UniProt Q9Y2V7). Required for normal Golgi function.
Conserved oligomeric Golgi complex subunit 7 (COG7, UniProt P83436). Required for normal Golgi function.